Metamizole sodium
KEGG drug group DG00827

[Class]
- Anti-inflammatory
- DG01504  Nonsteroidal anti-inflammatory drug (NSAID)
- DG01947  Anti-inflammatory drug, pyrazolone

[Members]
- D08190  Dipyrone (BAN)
- D01762  Dipyrone (USAN); Sulpyrine hydrate (JP18)  <JP>

[Comment]
- ATC code: N02BB02
